EC 1.3.5.1, succinate dehydrogenase (ubiquinone) (SABIO-RK enzyme)
Other names: succinate:ubiquinone oxidoreductase; succinic dehydrogenase; complex II; menaquinol: fumarate oxidoreductase; fumarate reductase complex (i.e. FRD, involved in anaerobic respiration, repressed in aerobic respiration); succinate dehydrogenase complex (i. e. SDH, involved in aerobic respiration, repressed in anaerobic respiration)
Class: Oxidoreductases > Acting on the CH-CH group of donors > With a quinone or related compound as acceptor

Reactions measured:
- Succinate + Acceptor <-> Fumarate + Reduced acceptor
- Succinate + Ubiquinone <-> Fumarate + Ubiquinol
- Succinate + Acceptor <-> Fumarate + Reduced acceptor
- Succinate + Menaquinone <-> Fumarate + Menaquinol
- Succinate + Ubiquinone-2 <-> Fumarate + Ubiquinol
- Succinate + Ubiquinone-1 <-> Fumarate + Ubiquinol
- FAD + Succinate <-> Fumarate + FADH2